Organism: Homo sapiens

Regulation collected from pathway and interaction resources:
- VPS4A (Vacuolar protein sorting-associated protein 4A) activates [this gene product] [HINT, HPRD, Lit-BM-17, SIGNOR; PMID 14505570, 16730941, 35271311, 30989108]
- Binding partners, no direction known: CHMP3 [DIP, HINT, HPRD, IntAct, Lit-BM-17; PMID 19525971, 16730941, 23051622, 36604498, 17159328]; CHMP4B [HINT, Lit-BM-17; PMID 23051622, 26496610]; MITD1 [HINT, HPRD, HuRI, IntAct, Lit-BM-17; PMID 16730941, 32296183]; STAMBP [HINT, IntAct, Lit-BM-17; PMID 16730941, 16760479, 33961781, 17159328]; VPS4B [HINT, HPRD; PMID 14505570, 15173323]

Intercellular roles and location: intracellular

Target: CHMP2A
Identifier: O43633
Protein name: Charged multivesicular body protein 2a